# AT1G26270, putative phosphatidylinositol 4-kinase type 2-beta (Arabidopsis thaliana)

Lipid-related gene in the LIPID MAPS Proteome Database (LMP010793). Gene ID 839168. UniProt Q9C671.

Synonyms: F28B23.7; F28B23_7
Alternate names: putative phosphatidylinositol 4-kinase type 2-beta
EC Number: 2.7.1.67
Catalytic Activity: ATP + 1-phosphatidyl-1D-myo-inositol = ADP + 1-phosphatidyl-1D-myo-inositol 4-phosphate.
Function: The phosphorylation of phosphatidylinositol (PI) to PI4P is the first committed step in the generation of phosphatidylinositol 4,5-bisphosphate (PIP2), a precursor of the second messenger inositol 1,4,5-trisphosphate (InsP3). {ECO:0000250}.
Similarity: Belongs to the PI3/PI4-kinase family. Type II PI4K subfamily. {ECO:0000305}.
Similarity: Contains 1 PI3K/PI4K domain. {ECO:0000305}.
Similarity: Contains 1 ubiquitin-like domain. {ECO:0000305}.
Subunit: Interacts with AHK2. {ECO:0000269 PubMed:18642946}.
GO function: 1-phosphatidylinositol 4-kinase activity (IEA); protein histidine kinase binding (IPI)
Domains: Phosphatidylinositol 3-/4-kinase, catalytic domain; Ubiquitin-related domain